A compound

Properties
Formula: C21H34O4
Exact mass: 350.2457
Mol weight: 350.49

Classification
Lipids > ST  Sterol lipids > ST02 Steroids > ST0203 C21 steroids (gluco/mineralocorticoids, progestogins) and derivatives

The compound described above: 3alpha,17alpha,21-Trihydroxy-5beta-pregnan-20-one
KEGG compound C14594
Also called: Tetrahydro-11-deoxycortisol

Cross-references
CAS: 68-60-0
PubChem: 17395594
ChEBI: 34352
LIPIDMAPS: LMST05030014
NIKKAJI: J39.545E
